Possible Homo sapiens genes, matched automatically to the figure's text: WNT10B, WNT5B, RYK, TGFBR1, CTNNB1

Caption: Signaling pathways driving mesenchymal stem cells to differentiate into lineages found in reparative disorders. While Wnt10b represses adipogenesis through the activity of B-catenin/TCF/Lef transcriptional complexes, activation of the non-canonical Wnt pathway by Wnt5b leads to repression of TCF/β-catenin transcriptional activity and yields the opposite results. Non-canonical TGFβ signaling participates in bone formation through activation of the osteogenesis regulator Runx2. On the other hand, canonical TGFβ signaling plays a central role in the regulation of the fibrogenic gene program. The BMP signaling pathway drives osteogenesis through SMADs 1, 5, 8 and shares the SMAD4 component with the TGFβ pathway.
Paper: Role of stem/progenitor cells in reparative disorders. Thavaneetharajah Pretheeban, et al. Fibrogenesis Tissue Repair. 2012;5:20-20. PMC3541267, Figure 3
Pathway figure: Signaling pathways driving mesenchymal stem cells to differentiate into lineages found in reparative disorders
